Curated chemical-gene interactions, Comparative Toxicogenomics Database
Organism: Homo sapiens

The compound results in decreased activity of protein:
- CYP2B6 (PMID 25656918)
- MAOA (PMID 31323226)
- MAOB (PMID 21696156)

The compound results in increased phosphorylation of protein:
- MAPK1, MAPK3, MYC (PMID 16099847)

The compound results in increased expression of protein:
- JUN, TXN (PMID 16099847)

The compound binds to protein:
- MAOB (PMID 21405131)

Interactions in context:
- the compound inhibits the reaction [1-Methyl-4-phenylpyridinium affects the localization of AIFM1 protein] (PMID 12880480)
- the compound inhibits the reaction [Oxidopamine affects the localization of AIFM1 protein] (PMID 12880480)
- the compound inhibits the reaction [Rotenone affects the localization of AIFM1 protein] (PMID 12880480)
- the compound inhibits the reaction [Smoke analog affects the localization of BACH1 protein] (PMID 28108387)
- the compound inhibits the reaction [1-Methyl-4-phenylpyridinium results in increased expression of CASP3 mRNA] (PMID 14724376)
- the compound inhibits the reaction [linsidomine results in increased expression of CASP3 mRNA] (PMID 12880480)
- the compound inhibits the reaction [linsidomine results in increased expression of CASP3 protein] (PMID 12880480)
- the compound inhibits the reaction [Smoke analog results in decreased activity of CAT protein] (PMID 28108387)
- the compound inhibits the reaction [Smoke analog results in increased secretion of CXCL8 protein] (PMID 28108387)
- CYP1A2 protein affects the metabolism of the compound (PMID 16198659)
- the compound inhibits the reaction [CYP2B6 protein results in increased hydroxylation of Bupropion] (PMID 25656918)
- the compound inhibits the reaction [1-Methyl-4-phenylpyridinium results in increased expression of FOS mRNA] (PMID 14724376)
- the compound inhibits the reaction [1-Methyl-4-phenylpyridinium results in increased expression of GAPDH mRNA] (PMID 14724376)
- the compound inhibits the reaction [Smoke analog results in increased expression of HMOX1 protein] (PMID 28108387)
- the compound inhibits the reaction [1-Methyl-4-phenylpyridinium results in increased expression of JUN mRNA] (PMID 14724376)
- the compound inhibits the reaction [MAOB protein results in decreased amination of Dopamine] (PMID 26721607)
- the compound inhibits the reaction [MAOB protein results in increased degradation of Dopamine] (PMID 30036687)
- the compound inhibits the reaction [Smoke analog results in increased activity of MAOB protein] (PMID 28108387)
- N-(2-(4-bromocinnamylamino)ethyl)-5-isoquinolinesulfonamide inhibits the reaction [the compound results in increased phosphorylation of MAPK1 protein] (PMID 16099847)
- N-(2-(4-bromocinnamylamino)ethyl)-5-isoquinolinesulfonamide inhibits the reaction [the compound results in increased phosphorylation of MAPK3 protein] (PMID 16099847)
- MYC protein affects the reaction [the compound results in increased expression of TXN] (PMID 16099847)
- the compound inhibits the reaction [Smoke analog affects the localization of NFE2L2 protein] (PMID 28108387)
- the compound inhibits the reaction [Smoke analog results in increased expression of NQO1 protein] (PMID 28108387)
- the compound inhibits the reaction [linsidomine results in increased expression of PRKN protein] (PMID 12880480)
- the compound inhibits the reaction [Smoke analog affects the localization of RELA protein] (PMID 28108387)
- the compound inhibits the reaction [SLC22A2 protein results in increased uptake of 4-(4-dimethylaminostyryl)-1-methylpyridinium] (PMID 21599003)
- the compound inhibits the reaction [1,2,3,4-tetrahydro-1-(phenylmethyl)isoquinoline results in increased expression of SNCA protein] (PMID 15114628)
- the compound inhibits the reaction [linsidomine results in increased expression of SNCA protein] (PMID 12880480)
- Dinitrochlorobenzene inhibits the reaction [the compound results in increased expression of TXN] (PMID 16099847)
- Dinitrochlorobenzene inhibits the reaction [TXN protein affects the susceptibility to the compound] (PMID 16099847)
- TXN protein affects the susceptibility to the compound (PMID 16099847)

Effects on cell and tissue processes:
- the compound inhibits the reaction [Smoke analog results in decreased glutathione biosynthetic process], in Lung, Cell Line (PMID 28108387)
- the compound inhibits the reaction [Smoke analog results in increased reactive oxygen species biosynthetic process], in Lung, Cell Line (PMID 28108387)
- the compound inhibits the reaction [Smoke analog results in increased superoxide dismutase activity], in Lung, Cell Line (PMID 28108387)

Compound: Selegiline (MeSH D012642)
